Organism: Mus musculus
Source: PhosphoSitePlus regulatory sites

Modified sites with a known effect (1):
- Y870 phosphorylation: RSAQTLPyDAFVVFD | domain TIR | function: protein stabilization; intracellular localization | process: autophagy, inhibited | note: regulates receptor maturation | PMID 30024926

Protein: Tlr9 (toll-like receptor 9)
Protein type: Membrane protein, integral; Receptor, misc.
UniProt: Q9EQU3
